Slc5a3 (MGI:MGI:1858226)
GO-CAM causal activity model. Organism: Mus musculus.

Annotated activities:
- Slc5a3 acts causally upstream of or within peripheral nervous system development (results in development of peripheral nervous system) [mutant phenotype: PMID 16174787]
- Slc5a3 acts causally upstream of or within regulation of respiratory gaseous exchange [mutant phenotype: PMID 12582158]
- Slc5a3 acts causally upstream of or within inositol metabolic process (occurs in brain) [mutant phenotype: PMID 16644257, PMID 18675571]
- Slc5a3 acts causally upstream of or within inositol metabolic process (occurs in future brain) [mutant phenotype: PMID 18675571]
- Slc5a3 acts causally upstream of or within myo-inositol transport [mutant phenotype: PMID 16174787]